MNXR201822: reaction in the MetaNetX namespace

Reaction: acetate [side 1] + 2 Na(+) [side 1] = acetate [side 2] + 2 Na(+) [side 2]
Mass and charge balanced. Transport between compartments.
Compounds:
- acetate (MNXM26; chebi:30089), C2H3O2, charge -1, SMILES CC(=O)[O-]
- Na(+) (MNXM27; chebi:29101), Na, charge 1, SMILES [Na+]

The same reaction in each source database:
- Rhea 72947: acetate(out) + 2 Na(+)(out) = acetate(in) + 2 Na(+)(in)
